Proposed Twist2 involvment in ovarian cancer
Twist2 promotes ovarian cancer cell survival through activation of Akt. YUBIN MAO, et al. Oncol Lett. 2013 Jul;6(1):169-174. PMC3742652, F4

Proposed Twist2 involvment in ovarian cancer. When ovarian cancer cells are treated with DFO, HIF-1α is activated. Thus, Twist2 is directly activated in response to hypoxia or serum starvation. Twist2 then initiates the PI-3K-Akt pathway to assist in cell survival and anti-apoptosis under hypoxia. DFO, deferoxamine; HIF-1α, hypoxia-inducible factor-1α.

Possible Homo sapiens genes, matched automatically to the figure's text: TWIST2, BAD, BCL2
Possible Mus musculus genes, matched automatically to the figure's text: Hif1a, Twist2, Bad, Bcl2
